Regulated entity: STAMBP
Type: protein
Organism: Homo sapiens
Identifier: O95630
Protein name: STAM-binding protein

Curated causal relations that act on it:
1. BMPR1B (Bone morphogenetic protein receptor type-1B) up-regulates the activity of STAMBP by phosphorylation at Ser48 (VEIIRMAsIYSEEGN), Ser245 (KPGALSNsESIPTID), Ser243 (SLKPGALsNSESIPT), Ser247 (GALSNSEsIPTIDGL), Ser2 (sDHGDVSL).
  Evidence (PMID 11483516; Chlorocebus aethiops, COS-7 cell): BMP type I receptor activation stimulates AMSH phosphorylation   The exact position of phosphoserine residues in four phosphopeptides was identified by Edman degradation analysis; spot a for Ser243, Ser245 and Ser247, spot b for Ser2, and spots c and d for Ser48. To confirm the position of the phosphoserine residues, the serine residue(s) in each phosphopeptide was replaced by alanine residues. Then, each mutant as well as wild‐type AMSH was transfected into COS7 cells in the absence or presence of caALK6, and tryptic phosphopeptide mapping of each mutant was performed. As seen in Figure 7, each spot corresponding to the phosphopeptide containing phosphoserine disappeared in the tryptic phosphopeptide mapping.   Thus, AMSH promotes BMP signaling by negatively regulating the function of I‐Smads.
2. RNF11 (RING finger protein 11) destabilizes STAMBP by binding.
  Evidence (PMID 14755250; Homo sapiens, HEK-293 cell): RNF11 recruits AMSH to Smurf2 E3 ligase. Smurf2 promotes ubiquitination of AMSH in the presence of wt RNF11. Previously, we have shown that RNF11 interacts with the HECT-type E3 ligases AIP4 and Smurf2. Here, we show that RNF11 binds to AMSH in mammalian cells and that this interaction is independent of the RNF11 RING-finger domain and the PY motif. Our results also demonstrate that AMSH is ubiquitinated by Smurf2 E3 ligase in the presence of RNF11 and that a consequent reduction in its steady-state level requires both RNF11 and Smurf2. RNF11 therefore recruits AMSH to Smurf2 for ubiquitination, leading to its degradation by the 26S proteasome.
3. SMURF2 (E3 ubiquitin-protein ligase SMURF2) destabilizes STAMBP by polyubiquitination.
  Evidence (PMID 14755250; Homo sapiens, HEK-293 cell): RNF11 recruits AMSH to Smurf2 E3 ligase. Smurf2 promotes ubiquitination of AMSH in the presence of wt RNF11. Previously, we have shown that RNF11 interacts with the HECT-type E3 ligases AIP4 and Smurf2. Here, we show that RNF11 binds to AMSH in mammalian cells and that this interaction is independent of the RNF11 RING-finger domain and the PY motif. Our results also demonstrate that AMSH is ubiquitinated by Smurf2 E3 ligase in the presence of RNF11 and that a consequent reduction in its steady-state level requires both RNF11 and Smurf2. RNF11 therefore recruits AMSH to Smurf2 for ubiquitination, leading to its degradation by the 26S proteasome.